Text mining of the figure suggests these Homo sapiens genes: ATP8A2, PEMT, MUC1, WDTC1, ACSM3, SLC25A1, LPCAT3, LPCAT1, MBOAT2, ACLY, GPR162

Caption: Pathways of phosphatidylcholine metabolism: Kennedy pathway and Lands' cycle. In the Kennedy pathway, choline kinase catalyzes the conversion of choline into PC. PC is then converted to CDP-choline by phosphocholine cytidylyltransferase, and subsequently, CDP-choline forms PC under the action of 1,2-diacylglycerol choline-phosphotransferase. Phosphatidylethanolamine synthesizes PC through PEMT. In phospholipids, saturated and monounsaturated fatty acids typically esterify at the sn-1 position, while polyunsaturated fatty acids are esterified at the sn-2 position. The asymmetric distribution of fatty acids at sn-1 and sn-2 is established through a deacylation-reacylation process known as the Lands' cycle. The deacylation step, catalyzed by phospholipase A2, removes saturated or monounsaturated fatty acids from the sn-2 position of PCs. The reacylation step, facilitated by LPCAT, incorporates polyunsaturated fatty acids at the sn-2 position of PC. PC, phosphocholine; PEMT, phosphatidylethanolamine N-methyl transferase; LPCAT, lyso-phosphatidyl-choline acyltransferase; ATP, adenosine-triphosphate; ADP, adenosine diphosphate; CTP, cytidine triphosphate; PPi, pyrophosphoric acid; CDP, cytidine diphosphate; SAM, S-adenosyl methionine; SAH, S-Adenosyl-L-homocysteine; CoA, coenzyme A
Paper: Research progress, challenges and perspectives of phospholipids metabolism in the LXR-LPCAT3 signaling pathway and its relation to NAFLD (Review). Junmin Wang, et al. Int J Mol Med. 2024 Apr;53(4). PMC10903931, F2
Pathway figure: Pathways of phosphatidylcholine metabolism: Kennedy pathway and Lands' cycle
